A drug

[Properties]
Formula: C6HBiBr4O3
Exact mass: 645.6463
Mol weight: 649.67

[Efficacy]
Antiseptic, Desinfectant

The drug described above: Bibrocathol (INN)
KEGG drug D07414
Also called: Noviform (TN)

[Classification]
Anatomical Therapeutic Chemical (ATC) classification > S SENSORY ORGANS > S01 OPHTHALMOLOGICALS > S01A ANTIINFECTIVES > S01AX Other antiinfectives > S01AX05 Bibrocathol

[Comment]
ATC code: S01AX05

[Cross-references]
CAS: 6915-57-7
PubChem: 51091749
NIKKAJI: J8.864A
